A KEGG ortholog group

Functional classification
- KEGG Orthology (KO) > Brite Hierarchies > Protein families: metabolism > Peptidases and inhibitors
- Enzymes > 3. Hydrolases > 3.4  Acting on peptide bonds (peptidases) > 3.4.11  Aminopeptidases > 3.4.11.14  cytosol alanyl aminopeptidase
- Peptidases and inhibitors > Metallo peptidases > Family M1

This ortholog is puromycin-sensitive aminopeptidase.
KEGG ortholog K08776
Symbol: NPEPPS
EC: 3.4.11.14

Genes in model organisms
- Homo sapiens (human): NPEPPS
- Mus musculus (house mouse): Npepps
- Drosophila melanogaster (fruit fly): Psa
- Caenorhabditis elegans (nematode): pam-1
- Arabidopsis thaliana (thale cress): APM1
- Rattus norvegicus (rat): Npepps
- Danio rerio (zebrafish): npepps
- Oryza sativa japonica (Japanese rice): OsJ_05906, 4345501, 4346854, 4346856

References
- Tobler AR et al. Cloning of the human puromycin-sensitive aminopeptidase and evidence for expression in neurons. J Neurochem 68:889-97 (1997) PMID:9048733
